PaaR regulon
Burkholderia xenovorans LB400, RegPrecise 3

Biological process: Phenylacetic acid degradation
Effector: Phenylacetyl-CoA
Regulator family: TetR
Regulator locus tag: Bxe_A0289
Regulog: PaaR - Burkholderia
Regulator type: Transcription factor
Regulation mode: repressor
Size: 13 genes in 3 operons
Method: comparative genomics reconstruction; positions are relative to the first gene's start codon

Regulated operons:
Operon paaZ-paaJ-paaF-paaY-paaK
  Site: CCCAACCAACCGGTCGGTCAAT at -66 (score 6.2)
  paaZ (Bxe_A0470): Aldehyde dehydrogenase (EC 1.2.1.3), PaaZ
  paaJ (Bxe_A0469): Beta-ketoadipyl CoA thiolase (EC 2.3.1.-)
  paaF (Bxe_A0468): Enoyl-CoA hydratase (EC 4.2.1.17)
  paaY (Bxe_A0467): thioesterase superfamily protein
  paaK (Bxe_A0466): Phenylacetate-coenzyme A ligase (EC 6.2.1.30)
Operon paaG
  Site: ATTGACCGACCGGTTGGTTGGG at -93 (score 6.5)
  paaG (Bxe_A0471): Enoyl-CoA hydratase (EC 4.2.1.17)
Operon paaA-paaB-paaC-paaD-paaE-paaW-paaR
  Site: ATTAACCGACCGGTCGGTTGGT at -65 (score 7.1)
  paaA (Bxe_A0295): Phenylacetate-CoA oxygenase, PaaA subunit
  paaB (Bxe_A0294): Phenylacetate-CoA oxygenase, PaaB subunit
  paaC (Bxe_A0293): Phenylacetate-CoA oxygenase, PaaC subunit
  paaD (Bxe_A0292): Phenylacetate-CoA oxygenase, PaaD subunit
  paaE (Bxe_A0291): Probable phenylacetic acid degradation NADH oxidoreductase paaE (EC 1.-.-.-)
  paaW (Bxe_A0290): Protein of unknown function DUF3658/DUF1835
  paaR (Bxe_A0289): Transcriptional regulator of phenylacetic acid degradation, TetR family
